Reaction: S-Adenosyl-4-methylthio-2-oxobutanoate [side 1] = S-Adenosyl-4-methylthio-2-oxobutanoate [side 2]
Mass and charge balanced. Transport between compartments.
Compounds:
- S-Adenosyl-4-methylthio-2-oxobutanoate (MNXM733831; biggM:amob), C15H19N5O6S, charge -1, SMILES C[S](CCC(=O)C(=O)[O-])CC1OC(N2C=NC3=C2N=CN=C3N)C(O)C1O

The same reaction in each source database:
- BiGG: S-Adenosyl-4-methylthio-2-oxobutanoate [model boundary] = S-Adenosyl-4-methylthio-2-oxobutanoate [cytosol]

Names: Sink needed to allow S-Adenosyl-4-methylthio-2-oxobutanoate to leave system

Source identifiers: BiGG DM_amob_c
MetaNetX MNXR142748
